MNXR199797: reaction in the MetaNetX namespace

Reaction: (S)-methylmalonyl-CoA + 5-hydroxy-heptanoyl-[SpnB polyketide synthase] + a holo [SpnC polyketide synthase] + 2 H(+) + NADPH = CO2 + (2S)-3,7-dihydroxy-2-methylnonanoyl-[SpnC polyketide synthase] + a holo [SpnB polyketide synthase] + NADP(+) + CoA
Mass and charge balanced.

The same reaction in each source database:
- MetaCyc RXN-23106: (S)-methylmalonyl-CoA + 5-hydroxy-heptanoyl-[SpnB polyketide synthase] + a holo [SpnC polyketide synthase] + NADPH + 2 H+ => a holo [SpnB polyketide synthase] + (2S)-3,7-dihydroxy-2-methylnonanoyl-[SpnC polyketide synthase] + coenzyme A + CO2 + NADP+
